1-deoxy-D-xylulose 5-phosphate biosynthesis in Listeria monocytogenes serotype 4b (strain F2365)

Class: Metabolic intermediate biosynthesis

Sub-pathway: 1-deoxy-D-xylulose 5-phosphate from D-glyceraldehyde 3-phosphate and pyruvate
Step 1 of 1: 1-deoxy-D-xylulose-5-phosphate synthase, gene dxs (LMOf2365_1382), UniProt Q71ZV7, EC 2.2.1.7
  D-glyceraldehyde 3-phosphate + pyruvate + H(+) = 1-deoxy-D-xylulose 5-phosphate + CO2 [RHEA:12605]
  Cofactors: Mg(2+), thiamine diphosphate
  Evidence for the pathway: by sequence model
